A Feed-Forward Circuit Linking Wingless, Fat-Dachsous Signaling, and the Warts-Hippo Pathway to Drosophila Wing Growth
A Feed-Forward Circuit Linking Wingless, Fat-Dachsous Signaling, and the Warts-Hippo Pathway to Drosophila Wing Growth. Myriam Zecca, et al. PLoS Biol. 2010 Jun;8(6):e1000386. PMC2879410, F8

(A) A model for the control of wing growth by Wg. Initiation (top): the main phase of wing growth begins with segregation of the wing disc into D-V compartments and the induction of specialized border cells (dark blue) by DSL-Notch signaling (mint green): Notch activity drives expression of both the morphogen Wg (dark green) as well as Boundary enhancer (BE) dependent expression of the wing selector gene vg. As detailed in (B), Vg activity up-regulates Ft signaling (blue) at the expense of Ds signaling (red) to generate the feed-forward (FF) signal. The FF signal then acts together with Wg to induce Quadrant enhancer (QE) expression of vg in non-wing cells (red), initiating a stable circuit of Wg-dependent vg expression that recruits the responding non-wing cell (yellow) into the wing primordium. Early propagation (middle): Vg activity in newly recruited wing cells (turquoise) generates new FF signal, which acts together with Wg secreted by border cells to induce QE-dependent vg expression in neighboring non-wing cells. It also leads to the production of an additional “growth” signal (orange arrows) that promotes proliferation of the surrounding population of non-wing cells from which new wing cells will be recruited. As shown to the right, Vg activity and FF signaling comprise an auto-regulatory cycle driven by Wg. Each turn of the cycle corresponds to the recruitment of a non-wing cell into the wing primordium and generates a new, non-wing cell for subsequent recruitment. Late propagation (bottom): The wing primordium increases in size, propelled by propagation of the FF recruitment cycle and proliferation of cells within and around the primordium, both fueled by Wg as it spreads from D-V border cells. FF forward propagation also depends on Dpp spreading from border cells along the A-P compartment boundary, which acts together with Wg to promote the outward growth of the wing primordium from the intersection between the D-V and A-P compartment boundaries (not depicted; ). (B) The feed-forward circuit. Top: the signaling activities of Wg, Ft, and Ds as well as the transducing activities of D, Wts, and Yki are shown relative to vg transcription, and the recruitment of non-wing cells into the wing primordium (recruitment propagates from left to right, coloring as in A). Away from the recruitment interface, Ft and Ds signaling activities are weakly graded or flat, D and Yki activities are low, and Wts activity is high. At the recruitment interface, Ft and Ds signaling activities are steeply graded and opposite, generating a transient pulse in D activity, a dip in Wts activity, and a burst of Yki activity. Middle: Wg, Ft, and Ds signals are shown as green, blue, and red arrows. Only the cell undergoing recruitment (yellow) receives both Wg as well as steep and opposing Ft and Ds signals. Bottom: the regulatory circuits underlying the wing (vg ON; left) and non-wing (vg OFF; right) states as well as the transition that occurs during recruitment (vg OFF to vg ON; middle) are diagrammed relative to the landscapes of Wg, Ft, and Ds signaling upon which they depend. In wing cells, Wg input acts together with Vg to drive a positive auto-regulatory circuit of vg expression mediated by the Quadrant Enhancer (QE), and Vg up-regulates the expression of Fj while repressing that of Ds to enhance Ft signaling at the expense of Ds signaling (blue arrow). In non-wing cells, both the absence of Vg as well as the low level of nuclear Yki lead, by default, to low levels of Fj and high levels of Ds, enhancing Ds signaling at the expense of Ft signaling (red arrow). The box underneath each cell depicts the level and asymmetry of Ft and Ds inputs received from abutting cells on either side. Relatively uniform inputs (depicted by parallel lines in the boxes under wing and non-wing cells) cause modest, or no, polarization of the transducing activities of both proteins within each cell, suppressing the capacity of D to inhibit Wts activity and elevate nuclear import of Yki. Conversely, steep and opposite inputs (depicted by crossing lines in the box beneath the cell undergoing recruitment) cause a strong polarization, allowing D to inhibit Wts activity and induce a burst of Yki nuclear activity. Both Yki and Vg activate vg transcription via the QE by functioning as transcriptional co-activators for the same DNA binding protein, Sd (not depicted). Hence, as the level of Vg rises in cells undergoing recruitment, Vg can substitute for Yki to generate a stable circuit of Wg-dependent Vg auto-regulation that no longer requires Yki or FF input. Note that the depictions of vg expression, as well as of Ft and Ds signaling, as uniform away from the recruitment interface are simplifications. Instead, vg expression is weakly graded within the wing primordium in response to graded Wg signal, and the complementary patterns of fj and ds, upon which the signaling activities of Ft and Ds depend, are similarly graded. The resulting shallow differentials of Ft and Ds signaling may suffice to polarize cells in the plane of the epithelium (PCP). Nevertheless, the expression profiles of all three genes show a dramatic increase in steepness at the periphery of the wing primordium, and it is the resulting steepness in opposing Ds and Ft signals that we posit is essential to induce the burst of Yki nuclear activity upon which recruitment depends.

Candidate Drosophila melanogaster genes, from OCR of the figure and alias matching: wg, ff, vg
